Reaction: H2O2 + 2 4-tert-Butylphenol <-> 2 H2O + 2 4-tert-Butylphenoxy radical (SABIO-RK)

Armoracia rusticana: peroxidase (EC 1.11.1.7). Source: Differential substrate behaviour of phenol and aniline derivatives during oxidation by horseradish peroxidase: kinetic evidence for a two-step mechanism (PMID 15158733).
  - 4-tert-Butylphenol + H2O2 => 4-tert-Butylphenoxy radical + H2O; rate law Ping Pong Uni-Uni Bi-Bi; pH 7; Km(4-tert-Butylphenol) 0.00193 ± 0.00022 M, concentration(unknown compound) 4e-10 to 1e-09 M, Km(H2O2) 3.635e-05 ± 4.28e-06 M, kcat 618 ± 52 s^-1, rate const. 3.21e+05 ± 2.6e+04 M^-1 s^-1, rate const. 864 ± 114 s^-1